# ZCF2 regulon

Organism: Candida albicans SC5314
Source: YEASTRACT+
Targets: 28 genes: 0 with DNA binding evidence, 28 with expression evidence, 0 with both
Sign: positive means that the factor raises the gene's expression

Microarray analysis - wt vs TF mutant (indirect evidence; PMID 28235888). Strain SC5314. Condition: 0.25 mM sulfite during 15 min. Genes positively regulated (28):
AMO1, AOX1, AOX2, C1_08610C_A, C3_01780C_A, C3_03690W_A, C5_03800W_A, C7_03380W_A, CAN1, CAN2, COX11, DAL4, DUR1,2, DUR3, ECM17, FUR4, GAP2, GAT1, GDH3, GPT1, MEP2, MET1, MET10, NUP, PRC3,
SHY1, SSU1, XUT1

Luciferase - wt vs TF mutant (indirect evidence; PMID 28235888). Strain SC5314. Condition: 0.75 mM sulfide during 30 min. Genes positively regulated (1):
SSU1

Luciferase - wt vs TF mutant (indirect evidence; PMID 28235888). Strain SC5314. Condition: 1.25 mM cysteine during 1h. Genes positively regulated (1):
SSU1

Luciferase - wt vs TF mutant (indirect evidence; PMID 28235888). Strain SC5314. Condition: 1 mM sulfite during 30 min. Genes positively regulated (1):
SSU1

Luciferase - wt vs TF mutant (indirect evidence; PMID 28235888). Strain SC5314. Condition: Glucose + NH3 growth during 1h. Genes positively regulated (1):
SSU1

Systematic name: C1_05340C_A
Product: Zcf2p
